17alpha,20alpha-Dihydroxycholesterol (cpd03273) in ModelSEED biochemistry

formula C27H46O3, charge 0, mass 418.0; SMILES CC(C)CCCC(C)(O)[C@@]1(O)CC[C@H]2[C@@H]3CC=C4C[C@@H](O)CC[C@]4(C)[C@H]3CC[C@@]21C; InChIKey PRZXKPDANWDCNC-LUWBJXLVSA-N

KEGG C05499

Formed in:
- NADPH + O2 + H+ + 20alpha-Hydroxycholesterol => H2O + NADP + 17alpha,20alpha-Dihydroxycholesterol (rxn03320, EC 1.14.99.9)
Consumed in:
- NADPH + O2 + 17alpha,20alpha-Dihydroxycholesterol => H2O + NADP + H+ + Isohexanal + 17alpha-Hydroxypregnenolone (rxn03197, EC 1.14.15.6)
- 2 O2 + 4 H+ + 17alpha,20alpha-Dihydroxycholesterol + 4 Reduced adrenodoxin <=> 3 H2O + Isohexanal + 17alpha-Hydroxypregnenolone + 4 Oxidized adrenodoxin (rxn11614, EC 1.14.15.6)